# LRRFIP1 (LRR binding FLII interacting protein 1)

Organism: Homo sapiens
Source: CollecTRI2
Regulator class: DNA-binding transcription factor
Content: signed links from curated resources and from text mining of abstracts (ExTRI2); counts in brackets are statements of an increase or a decrease

Activated targets (10):
- AKT1 (AKT serine/threonine kinase 1): ExTRI2; PMID 24637094
- CTNNB1 (catenin beta 1): ExTRI2 (2 up, 1 down); PMID 26047573, 24637094, 23099021
- HOXA9 (homeobox A9): ExTRI2; PMID 33882503
- IFNA1 (interferon alpha 1): ExTRI2; PMID 20586614
- IFNB1 (interferon beta 1): ExTRI2, GEREDB (5 up, 0 down); PMID 20453844, 26045710
- MTOR (mechanistic target of rapamycin kinase): ExTRI2; PMID 24637094
- PGF (placental growth factor): ExTRI2; PMID 20937289
- SELP (selectin P): ExTRI2; PMID 23751182
- VEGFA (vascular endothelial growth factor A): ExTRI2; PMID 20937289
- VIM (vimentin): ExTRI2; PMID 26047573

Repressed targets (10):
- CDH1 (cadherin 1): ExTRI2 (0 up, 2 down); PMID 26047573
- RHOA (ras homolog family member A): ExTRI2 (1 up, 4 down); PMID 22571463, 21140450
- SERPINE1 (serpin family E member 1): ExTRI2, NTNU Curated (1 up, 2 down); PMID 9813058, 20937289
- NLRP1 (NLR family pyrin domain containing 1): ExTRI2; PMID 37675820
- TNF (tumor necrosis factor): ExTRI2, HTRI, TRRUST (0 up, 2 down); PMID 16199883, 24567534
- TRIB3 (tribbles pseudokinase 3): ExTRI2; PMID 32245792
- JUN (Jun proto-oncogene, AP-1 transcription factor subunit): ExTRI2; PMID 33707114
- MAPK8 (mitogen-activated protein kinase 8): ExTRI2; PMID 33707114
- SLC1A2 (solute carrier family 1 member 2): ExTRI2 (1 up, 1 down); PMID 24637094, 16520390
- EGFR (epidermal growth factor receptor): ExTRI2, TRRUST, GOA, SIGNOR, NTNU Curated (0 up, 14 down); PMID 14522076, 21140450, 9705290, 24761896, 30709060

Targets with no sign in the literature, given a positive sign by the database's default rules (4):
- FLNC (filamin C): ExTRI2; PMID 22571463
- PDGFA (platelet derived growth factor subunit A): NTNU Curated; PMID 10364563
- SLC1A3 (solute carrier family 1 member 3): NTNU Curated; PMID 16520390
- UCP1 (uncoupling protein 1): ExTRI2; PMID 32184391
